Malonyl-CoA biosynthesis in Escherichia coli (strain SE11)

Class: Lipid metabolism

Sub-pathway: malonyl-CoA from acetyl-CoA
Step 1 of 1: Acetyl-coenzyme A carboxylase carboxyl transferase subunit alpha, gene accA (ECSE_0184), UniProt B6HZF9, EC 2.1.3.15
  N(6)-carboxybiotinyl-L-lysyl-[protein] + acetyl-CoA = N(6)-biotinyl-L-lysyl-[protein] + malonyl-CoA [RHEA:54728]
  Location: Cytoplasm
  Function: Component of the acetyl coenzyme A carboxylase (ACC) complex. First, biotin carboxylase catalyzes the carboxylation of biotin on its carrier protein (BCCP) and then the CO(2) group is transferred by the carboxyltransferase to acetyl-CoA to form malonyl-CoA.
  Evidence for the pathway: by sequence model
